EC 3.1.8.2: diisopropyl-fluorophosphatase (BRENDA) (part 1 of 4)
Reaction: diisopropyl fluorophosphate + H2O = Diisopropyl phosphate + fluoride
Class: Hydrolases > Acting on ester bonds > Phosphoric-triester hydrolases
Synonyms: DFPase, di-isopropylphosphorofluoridate fluorohydrolase, dialkylfluorophosphatase, diisopropyl fluorophosphatase, diisopropyl phosphorofluoridate hydrolase, diisopropylfluorophosphatase, diisopropylfluorophosphonate dehalogenase, diisopropylphosphofluoridase, EC 3.8.2.1, isopropylphosphorofluoridase, More, OPA anhydrase, OPA anhydrolase, OPAA, OPAA-2, OPH, organophosphate acid anhydrase, organophosphate anhydrolase/prolidase, organophosphorus acid anhydrolase, organophosphorus hydrolase, RC, regucalcin, senescence marker protein-30, SMP30, somanase, tabunase
BRENDA pathways: non-pathway related
KEGG pathways: Aminobenzoate degradation; Microbial metabolism in diverse environments
MetaCyc pathways: paraoxon degradation

Cohen, J.A.; Warringa, M.G.P.J. Purification and properties of dialkylfluorophosphatase (1957), Biochim. Biophys. Acta, 26, 29-39.
Organisms: Sus scrofa
Substrates and products: diisopropyl fluorophosphate + H2O -> diisopropyl phosphate + fluoride (i.e. DFP); no substrates are N-acetylvaline, N-acetylleucine, N-acetylmethionine or N-acetylalanine, sodium diphosphate, parathion, octamethylpyrophosphoramide (i.e. OMPA), triacetin, creatine phosphate, acetylcholine, butyrylcholine; not: ATP; sarin + H2O -> ? (i.e. propyl-2-methane-fluorophosphonate); soman + H2O -> ? (i.e. (3,3-dimethylbutyl)-2-methane-fluorophosphonate)
Metals and ions: Mn2+ (activation); Mn2+ (synergism with 2,2'-dipyridyl)
Activators (+): 2,2'-dipyridyl (activation, synergism with Mn2+)
Inhibitors (-): Acetylcholine (high concentration); Butyrylcholine (high concentration); iodoacetic acid (not); PCMB (cysteine reverses)
Source tissue: kidney
Temperature optimum: 37 °C (assay at)
Purification: partial

Hoskin, F.C.G.; Long, R.J. Purification of a DFP-hydrolyzing enzyme from squid head ganglion (1972), Arch. Biochem. Biophys., 150, 548-555.
Organisms: Aplysia sp., Doryteuthis pealeii, Octopus sp., Peltodoris nobilis, Sepiidae, Spisula solidissima
Protein: sea hare [Aplysia sp.]; squid [Doryteuthis pealeii]; Anisodoris [Peltodoris nobilis]; Sepia [Sepiidae]; surf clam [Spisula solidissima]
Substrates and products: diisopropyl fluorophosphate + H2O -> diisopropyl phosphate + fluoride (i.e. DFP) [Spisula solidissima, Doryteuthis pealeii, Sepiidae, Aplysia sp., Octopus sp., Peltodoris nobilis]; not: 4-nitrophenylphosphate [Doryteuthis pealeii]; not: ATP [Doryteuthis pealeii]; not: methanesulfonyl fluoride, phenylmethanesulfonyl fluoride, monofluorophosphate, iso-octamethylpyrophosphoramide (i.e. ios-OMPA) [Doryteuthis pealeii]; soman + H2O -> ? [Doryteuthis pealeii]
Inhibitors (-): Ca2+ (weak) [Doryteuthis pealeii]; Cu2+ [Doryteuthis pealeii]; Hg2+ (strong) [Doryteuthis pealeii]; Mg2+ (weak) [Doryteuthis pealeii]; Mn2+ (strong) [Doryteuthis pealeii]; no inhibition by K+ or NH4+ [Doryteuthis pealeii]; PCMB (weak) [Doryteuthis pealeii]
KM: 4.3 mM for diisopropyl fluorophosphate (pH 7.5, 22°C) [Doryteuthis pealeii]; 33 mM for soman (pH 7.5, 22°C) [Doryteuthis pealeii]
Specific activity: 18.64 µmol/min/mg [Doryteuthis pealeii]
Localisation: soluble [Spisula solidissima, Doryteuthis pealeii, Sepiidae, Aplysia sp., Octopus sp., Peltodoris nobilis]
Source tissue: ganglion [Doryteuthis pealeii, Sepiidae, Aplysia sp., Octopus sp., Peltodoris nobilis]; head (ganglion) [Doryteuthis pealeii, Sepiidae, Aplysia sp., Octopus sp., Peltodoris nobilis]; tissue distribution [Doryteuthis pealeii]; pedal ganglion [Spisula solidissima]
pH optimum: 7.5 (5 mM diisopropyl fluorophosphate) [Doryteuthis pealeii]; 8.5 (1 mM diisopropyl fluorophosphate) [Doryteuthis pealeii]
Stability: stable to prolonged dialysis procedures [Doryteuthis pealeii]
Storage: frozen, less than 35% loss of activity within 6 months with repeated freeze-thawing cycles [Doryteuthis pealeii]

DeFrank, J.J.; Cheng, T.C. Purification and properties of an organophosphorus acid anhydrase from a halophilic bacterial isolate (1991), J. Bacteriol., 173, 1938-1943.
Organisms: Alteromonas sp.
Protein: JD6.5, halophilic bacterium
Substrates and products: 4-nitrophenyl-ethyl(phenyl)phosphinate + H2O -> ? (40% the rate of diisopropyl fluorophosphate hydrolysis); 4-nitrophenyl-methyl(phenyl)phosphinate + H2O -> ? (at 49% the rate of diisopropyl fluorophosphate hydrolysis); diisopropyl fluorophosphate + H2O -> diisopropyl phosphate + fluoride (i.e. DFP); not: 4-nitrophenylphosphonate, 4-nitrophenylphosphinorylcholine; not: 4-nitrophenylphosphate; 4-nitrophenylacetate, bis(4-nitrophenyl)phosphate, tris(4-nitrophenyl)phosphate; sarin + H2O -> ? (at 20% the rate of diisopropyl fluorophosphate hydrolysis); soman + H2O -> ? (at 240% the rate of diisopropyl fluorophosphate hydrolysis)
Metals and ions: Mn2+ (activation)
Activators (+): 2-mercaptoethanol (activation, less effective than DTT); DTT (activation)
Inhibitors (-): Ca2+; EGTA (only slightly by Fe3+ or Ni2+, not by Cs2+, Cu2+, Mg2+, Ca2+ or Zn2+; reversible by Mn2+ or Co2+); iodoacetamide; Mipafox (reversible); N-ethylmaleimide; PCMB; Zn2+
kcat: 583 s-1 for diisopropyl fluorophosphate (pH 7.5, 22°C)
Specific activity: 268 µmol/min/mg
Subunits: monomer (1 * 60000, SDS-PAGE, under reducing and nonreducing conditions)
Molecular weight: 60000 Da (1 * 60000, SDS-PAGE, under reducing and nonreducing conditions)
pH optimum: 8.5 (diisopropyl fluorophosphate)
pH range: 7.6-9 (about half-maximal activity at pH 7.6 and about 60% of maximal activity at pH 9)
Temperature optimum: 50 °C (3 mM diisopropyl fluorophosphate, pH 7.2, 1 mM MnCl2)
Stability: DTT enhances stability
Storage: -70°C, in the presence of DTT, several months

Cheng, T.C.; Harvey, S.P.; Stroup, A.N. Purification and properties of a highly active organophosphorus acid anhydrolase from Alteromonas undina (1993), Appl. Environ. Microbiol., 59, 3138-3140.
Organisms: Pseudoalteromonas undina
Substrates and products: 4-nitrophenyl-ethyl(phenyl)phosphinate + H2O -> ? (i.e. 4-nitrophenylethyl phenylphosphinate); 4-nitrophenyl-ethyl(phenyl)phosphinate + H2O -> ? (at 46% the rate of diisopropyl fluorophosphate hydrolysis); 4-nitrophenyl-methyl(phenyl)phosphinate + H2O -> ? (i.e. 4-nitrophenylmethyl phenylphosphinate); 4-nitrophenyl-methyl(phenyl)phosphinate + H2O -> ? (at 28% the rate of diisopropyl fluorophosphate hydrolysis); 4-nitrophenylisopropyl phenylphosphinate + H2O -> ? (at 22% the rate of diisopropyl fluorophosphate hydrolysis); 4-nitrophenylpropyl phenylphosphinate + H2O -> ? (at 24% the rate of diisopropyl fluorophosphate hydrolysis); diisopropyl fluorophosphate + H2O -> diisopropyl phosphate + fluoride (at about 30% of O-pinacolylmethylphosphonofluoridate hydrolysis); diisopropyl fluorophosphate + H2O -> diisopropyl phosphate + fluoride (i.e. DFP); mipafox + H2O -> ? (i.e. N,N'-diisopropyl phosphorodiamidofluoridate, poor substrate); not: 4-nitrophenylphosphate; 4-nitrophenylacetate, bis(4-nitrophenyl)phosphate, tris(4-nitrophenyl)phosphate; O-cyclohexylmethylphosphonofluoridate + H2O -> ? (at 114% the rate of diisopropyl fluorophosphate hydrolysis); O-pinacolylmethylphosphonofluoridate + H2O -> ? (best substrate); paraoxon + H2O -> diethylphosphate + 4-nitrophenol (i.e. diethyl-4-nitrophenyl phosphate, poor substrate); sarin + H2O -> ? (at 38% the rate of diisopropyl fluorophosphate hydrolysis); tabun + H2O -> ? (i.e. N,N-dimethylethylphosphoramidocyanidate, at 124% the rate of diisopropyl fluorophosphate hydrolysis)
Metals and ions: Mn2+ (activation)
Activators (+): 2-mercaptoethanol (activation, less effective than DTT); DTT (activation)
Inhibitors (-): EGTA (Mn2+ reverses and stimulates over pre-EGTA-treatment activity level, Co2+ partially restores; reversible by Mn2+ or Co2+; strong); Fe2+ (weak); iodoacetic acid; N-ethylmaleimide; Ni2+ (weak); Zn2+
kcat: 917 s-1 for diisopropyl fluorophosphate (value above)
Specific activity: 327.8 µmol/min/mg; 575 µmol/min/mg
Subunits: monomer (1 * 53000 SDS-PAGE)
Molecular weight: 53000 Da (1 * 53000 SDS-PAGE)
pH optimum: 8
Temperature optimum: 25 °C (assay at); 55 °C
Stability: 2-mercaptoethanol enhances stability; DTT enhances stability

Wang, F.; Xiao, M.; Mu, S. Purification and properties of a diisopropyl-fluorophosphatase from squid Todarodes pacificus steenstrup (1993), J. Biochem. Toxicol., 8, 161-166.
Organisms: Todarodes pacificus
Protein: squid
Substrates and products: diisopropyl fluorophosphate + H2O -> diisopropyl phosphate + fluoride (i.e. DFP); paraoxon + H2O -> diethylphosphate + 4-nitrophenol (i.e. diethyl-4-nitrophenyl phosphate, poor substrate); sarin + H2O -> ? (i.e. O-isopropylmethylphosphonofluoridate); sarin + H2O -> ? (at 10% the rate of diisopropyl fluorophosphate hydrolysis); soman + H2O -> ? (10% the rate of diisopropyl fluorophosphate hydrolysis); soman + H2O -> ? (i.e. O-1,2,2-trimethylpropylmethylphosphofluoridate)
Metals and ions: Mn2+ (only when sarin as substrate)
Inhibitors (-): EDTA
Specific activity: 18.3 µmol/min/mg
Molecular weight: 34000 Da (gel filtration)

Kopec-Smith, K.; Deschamps, J.R.; Loomis, L.D.; Ward, K.B. A partial primary structure of squid hepatopancreas organophosphorus acid anhydrolase (1993), Chem. Biol. Interact., 87, 49-54.
Organisms: Doryteuthis pealeii
Protein: squid
Substrates and products: diisopropyl fluorophosphate + H2O -> diisopropyl phosphate + fluoride (i.e. DFP)
Source tissue: hepatopancreas
Molecular weight: 42000 Da (protein sequencing)

Landis, W.G.; Anderson, R.S.; Chester, N.A.; Durst, H.D.; Haley, M.V.; Johnson, D.W.; Tauber, R.M. The organophosphate acid anhydrases of the protozoan, Tetrahymena thermophila, and the clam, Rangia cuneata (1989), ASTM Spec. Tech. Publ., 1027, 74-81.
Organisms: Rangia cuneata, Sus scrofa, Tetrahymena thermophila
Protein: clam [Rangia cuneata]; ciliate [Tetrahymena thermophila]
Reaction and mechanism: diisopropyl fluorophosphate + H2O = diisopropyl phosphate + fluoride (squide-type enzyme: diisopropyl fluorophosphate hydrolysed more rapidly than soman, Mazur-type enzyme: soman hydrolysed more rapidly than diisopropyl fluorophosphate) [Sus scrofa, Tetrahymena thermophila, Rangia cuneata]
Substrates and products: 4-nitrophenyl-ethyl(phenyl)phosphinate + H2O -> ? (i.e. NPEPP) [Sus scrofa, Tetrahymena thermophila]; 4-nitrophenyl-ethyl(phenyl)phosphinate + H2O -> ? (Rangia cuneata (Mazur-type enzyme): better substrate than diisopropyl fluorophosphate) [Rangia cuneata]; diisopropyl fluorophosphate + H2O -> diisopropyl phosphate + fluoride (i.e. DFP) [Sus scrofa, Tetrahymena thermophila, Rangia cuneata]; Tetrahymena thermophila has 5 enzyme forms, some share characteristics of both the squid and the Mazur-type DFPase [Tetrahymena thermophila]; sarin + H2O -> ? [Sus scrofa]; sarin + H2O -> ? (Mazur-type enzyme) [Tetrahymena thermophila]
Metals and ions: Mn2+ (only Mazur-type enzyme) [Sus scrofa, Tetrahymena thermophila, Rangia cuneata]
Inhibitors (-): Mipafox [Tetrahymena thermophila]
Source tissue: kidney [Sus scrofa]
Molecular weight: 20000-30000 Da (three enzyme types of different MW: 20000-30000, 45000-50000 and 70000-100000) [Rangia cuneata]; 45000-50000 Da (three enzyme types of different MW: 20000-30000, 45000-50000 and 70000-100000) [Rangia cuneata]; 70000-100000 Da (three enzyme types of different MW: 20000-30000, 45000-50000 and 70000-100000) [Rangia cuneata]
Purification: partial [Tetrahymena thermophila]; partial, 3 enzymes of different MW [Rangia cuneata]

Landis, W.G.; Chester, N.A.; Haley, M.V.; Johnson, D.W.; Tauber, R.M.; Durst, H.D. Alternative substrates and an inhibitor of the organophosphate acid anhydrase activities of the protozoan, Tetrahymena thermophila (1989), Comp. Biochem. Physiol. C, 92, 211-216.
Organisms: Sus scrofa, Tetrahymena thermophila
Protein: ciliate [Tetrahymena thermophila]
Substrates and products: 4-nitrophenyl-ethyl(phenyl)phosphinate + H2O -> ? (i.e. NPEPP) [Sus scrofa, Tetrahymena thermophila]; diisopropyl fluorophosphate + H2O -> diisopropyl phosphate + fluoride (i.e. DFP) [Sus scrofa, Tetrahymena thermophila]
Inhibitors (-): Mipafox (i.e. N,N'-diisopropyl phosphorodiamidofluoridate, DFPase-1, DFPase-2 and DFPase-3; reversible) [Tetrahymena thermophila]
Source tissue: kidney [Sus scrofa]

Landis, W.G.; Haley, M.V.; Johnson, D.W. Kinetics of the DFPase activity in Tetrahymena thermophila (1986), J. Protozool., 33, 216-218.
Organisms: Tetrahymena thermophila
Protein: ciliate
Substrates and products: diisopropyl fluorophosphate + H2O -> diisopropyl phosphate + fluoride (i.e. O,O-diisopropyl phosphorofluoridate); diisopropyl fluorophosphate + H2O -> diisopropyl phosphate + fluoride (i.e. DFP); soman + H2O -> ? (i.e. O-1,2,2-trimethylpropylmethylphosphono fluoride)
pH range: 4-10 (active over a range of 0-0.5 M NaCl)
Temperature range: 25 °C (3-4fold rate increase from 25°C to 40°C, still active at 55°C)

Hoskin, F.C.G.; Prusch, R.D. Characterization of a DFP-hydrolyzing enzyme in squid posterior salivary gland by use of Soman, DFP and manganous ion (1983), comp. Biochem. Physiol. C, 75, 17-20.
Organisms: Loligo sp., Rattus norvegicus
Substrates and products: diisopropyl fluorophosphate + H2O -> diisopropyl phosphate + fluoride (best substrate of squid enzyme) [Loligo sp.]; diisopropyl fluorophosphate + H2O -> diisopropyl phosphate + fluoride (at about 5-10% of soman hydrolysis) [Rattus norvegicus]; diisopropyl fluorophosphate + H2O -> diisopropyl phosphate + fluoride (i.e. DFP) [Rattus norvegicus, Loligo sp.]; soman + H2O -> ? (best substrate) [Rattus norvegicus]; soman + H2O -> ? (10-20% the rate of diisopropyl fluorophosphate hydrolysis) [Loligo sp.]
Metals and ions: Mn2+ (activation) [Rattus norvegicus]; Mn2+ (not) [Loligo sp.]; Mn2+ (0.4 mM) [Rattus norvegicus]
Inhibitors (-): Mn2+ (weak) [Loligo sp.]; Mn2+ (activates) [Rattus norvegicus]
Source tissue: kidney [Rattus norvegicus]; nerve [Loligo sp.]; salivary gland (posterior, higher activity in glands of female than male squid) [Loligo sp.]

Garden, J.M.; Hause, S.K.; Hoskin, F.C.G.; Roush, A.H. Comparison of DFP-hydrolyzing enzyme purified from head ganglion and hepatopancreas of squid (Loligo pealei) by means of isoelectric focusing (1975), Comp. Biochem. Physiol. C, 52, 95-98.
Organisms: Doryteuthis pealeii
Protein: squid
Source tissue: ganglion; head (ganglion); hepatopancreas

Hoskin, F.C.G. Squid nerve type DFPase. Molecular structures (1974), Jerus. Symp. Quantum Chem. Biochem., 7, 209-211.
Organisms: Loligo sp.
Natural substrates and products: enzyme is involved in the synthesis of isoethionate from cysteine
Source tissue: tissue distribution; nerve

Koepke, J.; Scharff, E.I.; Lucke, C.; Ruterjans, H.; Fritzsch, G. Atomic resolution crystal structure of squid ganglion DFPase (2002), Acta Crystallogr. Sect. D, 58, 1757-1759.
Organisms: Loligo sp.
Substrates and products: diisopropyl fluorophosphate + H2O -> diisopropyl phosphate + fluoride
Cloning: expression in Escherichia coli
Application: degradation (enzyme is capable of detoxifying chemical warfare agents by hydrolysis)

Scharff, E.I.; Lucke, C.; Fritzsch, G.; Koepke, J.; Hartleib, J.; Dierl, S.; Ruterjans, H. Crystallization and preliminary X-ray crystallographic analysis of DFPase from Loligo vulgaris (2001), Acta Crystallogr. Sect. D, 57, 148-149.
Organisms: Loligo vulgaris
Substrates and products: cyclosarin + H2O -> ?; diisopropyl fluorophosphate + H2O -> diisopropyl phosphate + fluoride; sarin + H2O -> ?; soman + H2O -> ?; tabun + H2O -> ?
Source tissue: ganglion; head (ganglion)
Crystal structure: structural characterization of a squid-type enzyme, the overall structure of this protein represents a six-fold beta propeller with two calcium ions bound in a central water-filled tunnel
Application: degradation

Cheng, T.C.; Harvey, S.P.; Chen, G.L. Cloning and expression of a gene encoding a bacterial enzyme for decontamination of organophosphorus nerve agents and nucleotide sequence of the enzyme (1996), Appl. Environ. Microbiol., 62, 1636-1641.
Organisms: Alteromonas sp.
Protein: JD6.5, halophilic bacterium
Natural substrates and products: the natural substrates for enzyme are unknown, enzyme may, in nature, be used in peptide metabolism
Substrates and products: diisopropyl fluorophosphate + H2O -> diisopropyl phosphate + fluoride
Specific activity: 300 µmol/min/mg
Cloning: expression in Escherichia coli
Application: degradation (enzyme catalyse the hydrolysis of toxic organophosphorus cholinesterase-inhibiting compounds, including pesticides and chemical nerve agents); degradation (enzyme is capable of detoxifying chemical warfare agents by hydrolysis)

Hill, C.M.; Li, W.S.; Cheng, T.C.; DeFrank, J.J.; Raushel, F.M. Stereochemical specificity of organophosphorus acid anhydrolase toward p-nitrophenyl analogs of soman and sarin (2001), Bioorg. Chem., 29, 27-35.
Organisms: Alteromonas sp.
Protein: JD6.5, halophilic bacterium
Reaction and mechanism: diisopropyl fluorophosphate + H2O = diisopropyl phosphate + fluoride (enzyme exhibits stereoselectivity toward the chiral phosphorus center of the p-nitrophenyl analogs of sarin and soman)
Substrates and products: O-cyclohexylmethylphosphonofluoridate + H2O -> ? (i.e. GF); paraoxon + H2O -> diethylphosphate + 4-nitrophenol (i.e. diethyl-4-nitrophenyl phosphate, poor substrate); sarin + H2O -> ? (substrates are also p-nitrophenyl analogs of sarin, the enzyme exhibits a stereoselective preference for the R-P-enantiomers of sarin); soman + H2O -> ? (substrates are also p-nitrophenyl analogs of soman, the enzyme exhibits a stereoselective preference for the R-P-enantiomers of soman)
Application: degradation (enzyme catalyse the hydrolysis of toxic organophosphorus cholinesterase-inhibiting compounds, including pesticides and chemical nerve agents)

Hartleib, J.; Ruterjans, H. High-yield expression, purification, and characterization of the recombinant diisopropylfluorophosphatase from Loligo vulgaris (2001), Protein Expr. Purif., 21, 210-219.
Organisms: Loligo vulgaris
Substrates and products: cyclohexylsarin + H2O -> ?; diisopropyl fluorophosphate + H2O -> diisopropyl phosphate + fluoride; sarin + H2O -> ?; soman + H2O -> ?; tabun + H2O -> ?
Specific activity: 213 µmol/min/mg
Molecular weight: 35220 Da (calculated from amino acid frequence)
Cloning: expression in Escherichia coli
Purification: recombinant enzyme, production of large amounts
Application: degradation

Hartleib, J.; Ruterjans, H. Insights into the reaction mechanism of the diisopropyl fluorophosphatase from Loligo vulgaris by means of kinetic studies, chemical modification and site-directed mutagenesis (2001), Biochim. Biophys. Acta, 1546, 312-324.
Organisms: Loligo vulgaris
Reaction and mechanism: diisopropyl fluorophosphate + H2O = diisopropyl phosphate + fluoride (catalytic mechanism, H287 is required for catalytic activity)
Substrates and products: diisopropyl fluorophosphate + H2O -> diisopropyl phosphate + fluoride
KM: effects of pH, temperature and ionic strength on KM are studied
kcat: 208 s-1 for diisopropyl fluorophosphate (pH 8, 35°C, effects of pH, temperature and ionic strength on kcat are studied)
Specific activity: pH dependence of the specific activity of the mutant H287N
Variants: H181N (20% loss of activity in comparison to wild-type enzyme); H219N (no effect on catalytic activity); H224N (115% activity in comparison to wild-type enzyme); H248N (no effect on catalytic activity); H274N (slight loss of activity in comparison to wild-type enzyme using pH Stat measurements, no alteration is observed with fluoride assay); H287N (96% loss of activity in comparison to wild-type enzyme); chemical modification of Tyr, Cys, Arg, Lys, Glu and Asp, this residues are not critical for catalysis
pH range: 6-9 (the effect of pH 6.0-9.0 on kinetic constants kcat and KM is studied, KM shows no perceivable dependence on pH within this pH range, kcat increases with pH to a limiting value at pH 8.0)

Hill, C.M.; Wu, F.; Cheng, T.C.; DeFrank, J.J.; Raushel, F.M. Substrate and stereochemical specificity of the organophosphorus acid anhydrolase from Alteromonas sp. JD6.5 toward p-nitrophenyl phosphotriesters (2000), Bioorg. Med. Chem. Lett., 10, 1285-1288.
Organisms: Alteromonas sp.
Protein: JD6.5, halophilic bacterium
Reaction and mechanism: diisopropyl fluorophosphate + H2O = diisopropyl phosphate + fluoride (the enzyme exhibits stereoselectivity toward the hydrolysis of chiral substrates with a preference for the S-P enantiomers)
Substrates and products: p-nitrophenyltriesters; O-cyclohexylmethylphosphonofluoridate + H2O -> ? (i.e. GF); paraoxon + H2O -> diethylphosphate + 4-nitrophenol (i.e. diethyl-4-nitrophenyl phosphate, poor substrate); paraoxon + H2O -> diethylphosphate + 4-nitrophenol (substrate are also 16 paraoxon analogs); sarin + H2O -> ? (i.e. O-isopropylmethylphosphonofluoridate); soman + H2O -> ? (i.e. O-pinacoyl methyl phosphonofluoridates)
KM: comparison of kinetic constants of paraoxon analogs
Application: degradation (enzyme catalyse the hydrolysis of toxic organophosphorus cholinesterase-inhibiting compounds, including pesticides and chemical nerve agents)

Hoskin, F.C.; Walker, J.E.; Mello, C.M. Organophosphorus acid anhydrolase in slime mold, duckweed and mung bean: a continuing search for a physiological role and a natural substrate (1999), Chem. Biol. Interact., 119-120, 399-404.
Organisms: Dictyostelium discoideum, Landoltia punctata, no activity in Lemna minor, Vigna radiata
Protein: slime mold [Dictyostelium discoideum]; duckweed [Landoltia punctata, no activity in Lemna minor]; mung been [Vigna radiata]
Reaction and mechanism: diisopropyl fluorophosphate + H2O = diisopropyl phosphate + fluoride (squide-type enzyme: diisopropyl fluorophosphate hydrolysed more rapidly than soman, Mazur-type enzyme: soman hydrolysed more rapidly than diisopropyl fluorophosphate) [Dictyostelium discoideum, Vigna radiata, Landoltia punctata]
Natural substrates and products: the natural substrates for enzyme are unknown [Dictyostelium discoideum, Vigna radiata, Landoltia punctata]
Substrates and products: diisopropyl fluorophosphate + H2O -> diisopropyl phosphate + fluoride [Vigna radiata]; diisopropyl fluorophosphate + H2O -> diisopropyl phosphate + fluoride (soman hydrolysed more rapidly than diisopropyl fluorophosphate) [Dictyostelium discoideum]; soman + H2O -> ? [Dictyostelium discoideum, Vigna radiata, Landoltia punctata]
Metals and ions: Mn2+ (activation) [Dictyostelium discoideum, Vigna radiata]
Inhibitors (-): EDTA [Vigna radiata]

Petrikovics, I.; Cheng, T.C.; Papahadjopoulos, D.; Hong, K.; Yin, R.; DeFrank, J.J.; Jaing, J.; Song, Z.H.; McGuinn, W.D.; Sylvester, D.; Pei, L.; Madec, J.; Tamulinas, C.; Jaszberenyi, J.C.; Barcza, T.; Way, J.L. Long circulating liposomes encapsulating organophosphorus acid anhydrolase in diisopropylfluorophosphate antagonism (2000), Toxicol. Sci., 57, 16-21.
Organisms: Alteromonas sp.
Protein: liposomes encapsulating enzyme
Substrates and products: diisopropyl fluorophosphate + H2O -> diisopropyl phosphate + fluoride; paraoxon + H2O -> diethylphosphate + 4-nitrophenol; sarin + H2O -> ?; soman + H2O -> ?
Activators (+): an approach using recombinant enzyme encapsulated within sterically stabilized liposomes to enhance diisopropyl fluorophosphates degradation
KM: 1.57 mM for sarin; 2.48 mM for soman; 2.99 mM for diisopropyl fluorophosphate; 14.2 mM for paraoxon
Storage: 37°C, liposomes encapsulating enzyme incubated in blood, stable over 2 days
Application: degradation (enzyme catalyse the hydrolysis of toxic organophosphorus cholinesterase-inhibiting compounds, including pesticides and chemical nerve agents); degradation (approach to the use of enzyme encapsulated within liposomes, to protect against and treat chemical poisoning)

Katsemi, V.; Lucke, C.; Koepke, J.; Lohr, F.; Maurer, S.; Fritzsch, G.; Ruterjans, H. Mutational and structural studies of the diisopropylfluorophosphatase from Loligo vulgaris shed new light on the catalytic mechanism of the enzyme (2005), Biochemistry, 44, 9022-9033.
Organisms: Loligo vulgaris
Protein: Q7SIG4
Substrates and products: diisopropyl fluorophosphate + H2O -> diisopropyl phosphate + fluoride (room temperature, pH 7.5)
Specific activity: 4 µmol/min/mg (mutant N175D); 7 µmol/min/mg (mutant N120D); 19 µmol/min/mg (mutant H287A); 31 µmol/min/mg (mutant F173A); 63 µmol/min/mg (mutant F173S); 78 µmol/min/mg (mutant T195A); 84 µmol/min/mg (mutant H287Y); 90 µmol/min/mg (mutant H287Q); 92 µmol/min/mg (mutant F173Y); 97 µmol/min/mg (mutant Q304F); 105 µmol/min/mg (mutant F173V); 106 µmol/min/mg (mutant R146S); 124 µmol/min/mg (mutant H287F); 129 µmol/min/mg (mutant H287W); 143 µmol/min/mg (mutant F173L); 143 µmol/min/mg (mutant M148A); 154 µmol/min/mg (mutant H287L); 158 µmol/min/mg (mutant F173W); 158 µmol/min/mg (mutant S271A/D232S); 173 µmol/min/mg (mutant T195L); 174 µmol/min/mg (mutant Q77Y); 187 µmol/min/mg (mutant N237S); 188 µmol/min/mg (mutant Q304W); 188 µmol/min/mg (mutant T195V); 193 µmol/min/mg (mutant Q77W); 194 µmol/min/mg (wild-type); 199 µmol/min/mg (mutant F314A); 200 µmol/min/mg (mutant D232S); 209 µmol/min/mg (mutant Y144S)
Variants: D121F (no activity); D229N/N120D (no activity); D232S (3% higher activity than the wild-type); F173A (84% lower activity than the wild-type); F173L (28% lower activity than the wild-type); F173S (68% lower activity than the wild-type); F173V (46% lower activity than the wild-type); F173W (19% lower activity than the wild-type); F173Y (53% lower activity than the wild-type); F314A (3% higher activity than the wild-type); H181N (19% lower activity than the wild-type); H274N (7% lower activity than the wild-type); H287A (90% lower activity than the wild-type); H287D (99% lower activity than the wild-type); H287F (36% lower activity than the wild-type); H287L (21% lower activity than the wild-type); H287N (96% lower activity than the wild-type); H287Q (54% lower activity than the wild-type); H287W (34% lower activity than the wild-type); H287Y (57% lower activity than the wild-type); M148A (26% lower activity than the wild-type); N120D (96% lower activity than the wild-type); N175D (98% lower activity than the wild-type); N237S (4% lower activity than the wild-type); N272F (no activity); Q304F (50% lower activity than the wild-type); Q304W (3% lower activity than the wild-type); Q77F (no activity); Q77W (6% higher activity than the wild-type); Q77Y (6% lower activity than the wild-type); R146S (45% lower activity than the wild-type); S271A (34% higher activity than the wild-type); S271A/D232S (19% lower activity than the wild-type); T195A (60% lower activity than the wild-type); T195L (11% lower activity than the wild-type); T195V (3% lower activity than the wild-type); Y144S (8% higher activity than the wild-type)
Crystal structure: wild-type and mutant N175D, 1.7 A resolution
Cloning: expression in Escherichia coli
Names used: DFPase; diisopropylfluorophosphatase

Letant, S.E.; Kane, S.R.; Hart, B.R.; Hadi, M.Z.; Cheng, T.C.; Rastogi, V.K.; Reynolds, J.G. Hydrolysis of acetylcholinesterase inhibitors--organophosphorus acid anhydrolase enzyme immobilization on photoluminescent porous silicon platforms (2005), Chem. Commun. (Camb.), 2005, 851-853.
Organisms: Alteromonas sp., Alteromonas sp. JD6.5
Protein: JD6.5 [Alteromonas sp., Alteromonas sp. JD6.5]
Substrates and products: p-nitrophenyl-soman + H2O <=> p-nitrophenol + soman (the enzyme is immobilized on a photoluminescent porous silicon platform; product: soman is O-(2,3,3)-trimethylpropyl methylphosphonofluoridate) [Alteromonas sp., Alteromonas sp. JD6.5]
Storage: 5°C, anchored to a photoluminescent porous silicon platform, bis-trispropane buffer and glycerol (1:1), no loss of activity for at least 6 months [Alteromonas sp.]
Names used: OPAA [Alteromonas sp.]; organophosphorus acid anhydrolase [Alteromonas sp.]

Harvey, S.P.; Kolakowski, J.E.; Cheng, T.C.; Rastogi, V.K.; Reiff, L.P.; DeFrank, J.J.; Raushel, F.M.; Hill, C. Stereospecificity in the enzymatic hydrolysis of cyclosarin (GF) (2005), Enzyme Microb. Technol., 37, 547-555.
Organisms: Alteromonas sp., Alteromonas sp. JD6.5, Pseudoalteromonas haloplanktis
Protein: JD6.5 [Alteromonas sp., Alteromonas sp. JD6.5]
Substrates and products: cyclohexyl methyl fluorophosphate + H2O -> cyclohexyl methyl hydrogen phosphate + fluoride ((+)isomer, pH 7.2, 1 mM MnCl2) [Alteromonas sp., Pseudoalteromonas haloplanktis, Alteromonas sp. JD6.5]; O-cyclohexyl methylphosphonofluoridate + H2O -> O-cyclohexyl methylphosphonate + fluoride (no reaction with the (-)isomer O-cyclohexyl methylphosphonofluoridate) [Alteromonas sp., Pseudoalteromonas haloplanktis, Alteromonas sp. JD6.5]
Specific activity: 2.4 µmol/min/mg (O-cyclohexyl methylphosphonofluoridate (-)isomer as substrate, pH 7.2, 1 mM MnCl2) [Alteromonas sp.]; 2.7 µmol/min/mg (O-cyclohexyl methylphosphonofluoridate (-)isomer as substrate, pH 7.2, 1 mM MnCl2) [Pseudoalteromonas haloplanktis]; 29.2 µmol/min/mg (O-cyclohexyl methylphosphonofluoridate (+)isomer as substrate, pH 7.2, 1 mM MnCl2) [Alteromonas sp.]; 65.3 µmol/min/mg (O-cyclohexyl methylphosphonofluoridate (+)isomer as substrate, pH 7.2, 1 mM MnCl2) [Pseudoalteromonas haloplanktis]
Cloning: expression in Escherichia coli [Alteromonas sp., Pseudoalteromonas haloplanktis]
Names used: OPAA [Alteromonas sp., Pseudoalteromonas haloplanktis]; organophosphorus acid anhydrolase [Alteromonas sp., Pseudoalteromonas haloplanktis]

Kondo, Y.; Ishigami, A.; Kubo, S.; Handa, S.; Gomi, K.; Hirokawa, K.; Kajiyama, N.; Chiba, T.; Shimokado, K.; Maruyama, N. Senescence marker protein-30 is a unique enzyme that hydrolyzes diisopropyl phosphorofluoridate in the liver (2004), FEBS Lett., 570, 57-62.
Organisms: Mus musculus, Rattus norvegicus
Protein: Rgn (Q03336) (Rgn (Q03336): SMP30, gene rgn; gene rgn) [Rattus norvegicus]
Natural substrates and products: diisopropyl phosphofluoridate + H2O -> diisopropyl phosphate + fluoride (SMP30 is important in diisopropyl phosphofluoridate detoxification) [Mus musculus, Rattus norvegicus]; enzyme expression in liver decreases androgen-independently of aging [Rattus norvegicus]
Substrates and products: diisopropyl phosphofluoridate + H2O -> diisopropyl phosphate + fluoride [Rattus norvegicus]; diisopropyl phosphofluoridate + H2O -> diisopropyl phosphate + fluoride (substrate of SMP30) [Mus musculus]; diisopropyl phosphorofluoridate + H2O -> diisopropyl phosphate + fluoride (pH 8.0, 25°C, 1 mM MgCl2) [Mus musculus, Rattus norvegicus]; no activity of SMP30 with paraoxon, dihydrocoumarin, gamma-nonalactone, and delta-dodecanolactone [Mus musculus, Rattus norvegicus]; no activity with paraoxon, dihydrocoumarin, gamma-nonalactone and delta-dodecanolactone [Rattus norvegicus]; phenyl acetate + H2O -> phenol + acetate [Rattus norvegicus]; phenyl acetate + H2O -> phenol + acetate (pH 8.0, 25°C, 1 mM MgCl2) [Rattus norvegicus]
Metals and ions: Cd2+ (slightly activates the hydrolysis of diisopropyl phosphofluoridate) [Rattus norvegicus]; Co2+ (fully activates the hydrolysis of diisopropyl phosphofluoridate) [Rattus norvegicus]; Mg2+ (fully activates the hydrolysis of diisopropyl phosphofluoridate) [Rattus norvegicus]; Mn2+ (fully activates the hydrolysis of diisopropyl phosphofluoridate) [Rattus norvegicus]; no effect by Ca2+ on SMP30, the enzyme does not bind to Ca2+ at all [Rattus norvegicus]
Activators (+): CdCl2 (1 mM, stimulates hydrolysis to a lesser extent) [Mus musculus]; CdCl2 (1 mM, stimulates hydrolysis to a lesser extent, 38% activity, compared to MgCl2) [Rattus norvegicus]; CoCl2 (1 mM, stimulates hydrolysis well) [Mus musculus]; CoCl2 (1 mM, stimulates hydrolysis well, 102% activity, compared to MgCl2) [Rattus norvegicus]; MgCl2 (1 mM, stimulates hydrolysis well) [Mus musculus]; MgCl2 (1 mM, stimulates hydrolysis well, 100% activity) [Rattus norvegicus]; MnCl2 (1 mM, stimulates hydrolysis well) [Mus musculus]; MnCl2 (1 mM, stimulates hydrolysis well, 100% activity) [Rattus norvegicus]
Specific activity: 0.527 µmol/min/mg (purified SMP30, substrate phenyl acetate) [Rattus norvegicus]; 0.527 µmol/min/mg (with phenyl acetate as substrate, pH 8.0, 25°C, 1 mM MgCl2) [Rattus norvegicus]; 0.998 µmol/min/mg (with diisopropyl phosphorofluoridate as substrate, pH 8.0, 25°C, 1 mM MgCl2) [Rattus norvegicus]; 1.512 µmol/min/mg (purified enzyme) [Rattus norvegicus]; 1.512 µmol/min/mg (purified SMP30, substrate diisopropyl phosphofluoridate) [Rattus norvegicus]
Source tissue: hepatocyte [Mus musculus]; liver [Mus musculus, Rattus norvegicus]; liver (SMP30) [Mus musculus, Rattus norvegicus]
Variants: construction of SMP30 knockout mice showing no activity with diisopropyl phosphofluoridate in livers, the liver of the mutant mice is far more susceptible to cytotoxicity of diisopropyl phosphofluoridate [Mus musculus]
Subunits: x * 34000, SDS-PAGE [Rattus norvegicus]; x * 34000, SMP30, SDS-PAGE [Rattus norvegicus]
Molecular weight: 34000 Da (x * 34000, SDS-PAGE) [Rattus norvegicus]; 34000 Da (x * 34000, SMP30, SDS-PAGE) [Rattus norvegicus]
pH optimum: 8 (assay at) [Rattus norvegicus]
Purification: SMP30 49fold from liver by anion exchange and hydrophobic interaction chromatography, and gel filtration [Rattus norvegicus]
Application: the enzyme protects the liver from toxic effects of the substrate diisopropyl phosphorofluoridate [Mus musculus, Rattus norvegicus]
Names used: DFPase [Mus musculus, Rattus norvegicus]; SMP30 does not belong to the PON family [Mus musculus, Rattus norvegicus]; RC [Rattus norvegicus]; regucalcin [Rattus norvegicus]; senescence marker protein-30 [Mus musculus, Rattus norvegicus]; SMP30 [Mus musculus, Rattus norvegicus]